# Multi antimicrobial extrusion (MATE) (TC 2.A.66.1)
Organism: Homo sapiens
Source: UniProt family, family

Members (2):
1. SLC47A1, SLC47A2